Pathway figure: Global transcriptome analysis reveals CB1R-dependent, PHX-induced up-regulation of key cell-cycle proteins
Paper: Hyperactivation of anandamide synthesis and regulation of cell-cycle progression via cannabinoid type 1 (CB1) receptors in the regenerating liver. Bani Mukhopadhyay, et al. Proc Natl Acad Sci U S A. 2011 Apr 12;108(15):6323-6328. PMC3076854, F2
Candidate Homo sapiens genes, from OCR of the figure and alias matching: EGF, COMP, AN, ATMIN, TRA

Caption: Global transcriptome analysis reveals CB1R-dependent, PHX-induced up-regulation of key cell-cycle proteins. Transcript levels of cell-cycle proteins involved in mitosis progression (A) or spindle separation (B) were determined using ultrahigh-throughput RNA sequencing and grouped on the basis of pathway analyses. Genes whose expression is increased by PHX in wild-type but not in CB1−/− mouse liver are highlighted in yellow and include Foxm1 and its targets Ccnb2, Cdk1, and Knsl1 (A) as well as Rad21 and Pcna (B). Relative mRNA levels are displayed as vertical red bars, with the four treatment groups juxtaposed in the indicated order for easy visual analysis.
